Lactic Acid (part 1 of 3)
Homo sapiens, Comparative Toxicogenomics Database, MeSH D019344

Lactic Acid results in decreased expression of mRNA:
- AACSP1, AADAC, AADACL2, ABCA12, ABCD3, ABHD12, ABHD12B, ABHD17B, ABHD5, ABHD6, ABHD8, ABO, ABRAXAS2, ACACA, ACADM, ACAP2, ACER1, ACER2, ACKR2, ACOT8, ACP1, ACP3, ACP5, ACP7, ACTBL2, ACTMAP, ACTR6, ACTR8, ADAM17, ADAM9, ADAMTS7P1, ADAP2, ADAT1, ADCY7, ADIRF, AFAP1L2, AGFG2, AGGF1, AGPAT4, AHCY, AHCYL1, AIP, AKAP8L, AKIRIN2, AKR1B10, AKTIP, ALDH1A2, ALDH5A1, ALG14, ALG2, ALKBH3, ALKBH7, ALOX12, ALOX12B, ALOX15B, ALOXE3, ALPK1, AMELY, AMN1, ANAPC11, ANAPC16, ANGPTL4, ANKH, ANKRA2, ANKRD12, ANKRD13A, ANKRD13C, ANKRD2, ANKRD20A11P, ANKRD31, ANKRD37, ANKRD42, ANKRD46, ANKZF1, ANP32E, ANXA3, ANXA9, AP2B1, AP2S1, AP4E1, APBB2, APCDD1L-DT, APEX2, API5, APPBP2, APPL2, AQP12B, AQP5, AQP9, AQR, AR, ARAP2, ARAP3, AREL1, ARFGEF2, ARG1, ARG2, ARHGAP17, ARHGAP26, ARHGAP29, ARHGAP32, ARHGAP5-AS1, ARHGDIG, ARHGEF10L, ARHGEF18, ARID4B, ARID5B, ARL13B, ARL15, ARL3, ARL4A, ARL5A, ARMH3, ARV1, ASAP2, ASB7, ASF1A, ASL, ASNSD1, ASPHD2, ASPRV1, ASXL2, ATF6, ATG101, ATG16L1, ATG5, ATG9B, ATIC, ATMIN, ATOSA, ATP10D, ATP11A, ATP12A, ATP13A2, ATP2C2, ATP5F1E, ATP5IF1, ATP5MC3, ATP5MK, ATP5PD, ATP6AP2, ATP6V0A1, ATP6V0A2, ATP6V0C, ATP6V1C2, ATP6V1D, ATP6V1F, ATP6V1H, ATP7A, ATXN3 (PMID 30851411)
- ATXN7L3B, AZGP1, B3GNT3, BAG5, BAMBI, BARD1, BBS10, BBS2, BCAS3, BCCIP, BCDIN3D, BCKDK, BCL2A1, BDH1, BDH2, BDNF-AS, BECN1, BEX2, BHLHA15, BICD1, BKGD, BLNK, BLOC1S4, BLTP3B, BLVRB, BMAL2, BMP2, BMPR1A, BMS1, BNIP3, BNIP3L, BOLA1, BOLA3, BPIFC, BPNT1, BRAP, BRD10, BRK1, BRMS1, BRPF3, BSPRY, BTBD16, BTC, BTRC, BUD31, C10orf88, C10orf95-AS1, C11orf86, C12orf56, C12orf57, C15orf62, C16orf86, HDIP1, C19orf25, C19orf73, C1orf116, C1orf210, C1orf56, C2orf76, C3orf62, C5AR2, C5orf63, C6orf132, C6orf47, C6orf89, C8orf58, SHOC1, CA9, CABLES2, CALB2, CALML3-AS1, CAMK1D, CAMK2D, CAMLG, CAMSAP2, CAPNS2, CARD14, CARHSP1, CARS1, CASP14, CASTOR1, CASTOR2, CAT, CBR1, CC2D1A, CCDC107, CCDC125, CCDC13-AS2, CCDC15, CCDC25, CCDC28A, CCDC59, CCDC63, CCDC69, CCDC80, CCDST, CCL22, CCL24, CCL26, CCNE1, CCNE2, CCNI2, CCNYL1, CD59, CDA, CDC20, CDC26, CDC34, CDC42BPB, CDH1, CDH26, CDK13, CDK19, CDK7, CDK8, CDKL5, CDKN1C, CDKN2C, CDSN, CEACAM19, CEACAM5, CEBPG, CEBPZOS, CEMIP, CENPBD2P, CENPP, CENPT, CENPX, CEP104, CEP128, CEP20, CEP76, CEP89, CERK, CERS4, CES1, CES4A, CFAP263, CFAP298, CFAP53, CFAP58-DT, CFAP92, CFDP1, CFL1P1, CGA, CGN, CHAC2, CHAF1A, CHCHD1, CHD8 (PMID 30851411)
- CHD9, CHIC2, CHM, CHMP1B, CHMP2B, CHMP4C, CHRNA9, CHRNE, CHST13, CHTF8, CIDEA, CILK1, CIMIP2B, CISD2, CKMT2-AS1, CLCN3, CLDN17, CLDN7, CLDN8, CLDND1, CLEC2B, CLIC3, CLIP1, CLK2P1, CLK3, CLPTM1L, CLPX, IFT38, CMAS, CMC2, CMIP, CMTM8, CNEP1R1, CNIH4, CNNM4, CNOT8, CNPPD1, CNPY4, CNST, CNTN1, COA5, COA6, COASY, COG2, COG3, COG4, COG6, COG7, COIL, COMMD6, COMMD8, COPA, COPB2, COPG2, COPS2, COQ3, COQ5, COQ7, CORO2A, COX10-DT, COX17, COX6C, COX7A1, COX8A, COXFA4L3, CPA4, CPB2-AS1, CPLX3, CPM, CPT2, CRB3, CRBN, CRCT1, CREB1, CREG1, CREG2, CRIPT, CRISPLD2, CRLF3, CROT, CRYBB2P1, CRYBG1, CRYBG3, CRYL1, CSF2RB, CSK, CSNK2A2, CSRNP1, CST6, CSTF3, CTH, CTNNBIP1, CTNS, CTSA, CTSH, CTSV, CUL2, CUL5, CWC27, CWF19L1, CWF19L2, CWH43, CXADR, CXCL17, CXXC5, CYB561D1, CYBA, CYP26B1, CYP2R1, CYP39A1, CYP4F2, CYP4F22, CYSRT1, DAAM1, DAD1, DAGLB, DAPK1, DARS1, DCBLD1, DCUN1D1, DCUN1D3, DDA1, DDAH2, DDHD1, DDX1, DDX11L2, DDX11L9, DDX18, DDX19B, DDX52, DEDD2, DEF8, DEFB103B, DEGS1, DEGS2, DENND10P1, DENND2D, DENR, DERL1, DGUOK, DHPS, DHRS11, DHRS3, DHRS7, DHRS7B, DHX29, DHX32, DHX40, DHX57, DIO2 (PMID 30851411)
- DLG3, DLX3, DMAC1, DMXL1, DNAJC1, DNAJC11, DNAJC7, DNASE1L2, DOCK6, DOCK9, DOLK, DOP1B, DPCD, DPM1, DPM3, DPP8, DPY30, DPYSL2, DRAM2, DSC2, DSEL, DSG2, DTD1, DUOXA1, DUOXA2, DUS1L, DUS2, DUSP11, DUSP14, DUSP28, DUSP6, DYNC2I1, DYRK1B, EBNA1BP2, ECH1, ECHS1, ECM1, EDEM2, EDEM3, EDNRB, EEF1A2, EEF1G, EEPD1, EFL1, EFR3A, EFR3B, EGFR, EGLN1, EHBP1L1, EHD3, EIF1AX, EIF1AY, EIF2AK1, EIF2S2, EIF3I, EIF3J, EIF3M, EIF4A3, EIF4EBP1, EIF4ENIF1, EIF5A2, EIF6, ELAC2, ELMOD1, ELOC, ELOF1, ELOVL1, ELOVL3, ELOVL7, EMB, EMC4, EMC6, EMC7, EMC8, EMC9, EML1, ENC1, ENDOD1, ENDOU, ENO2, ENOX2, EPG5, EPGN, EPHA1, EPHA1-AS1, EPHX3, EPN2, EPN3, EPO, EPRS1, EPS8L1, ERBB2, ERCC1, ERCC3, ERCC6, ERGIC2, ERLEC1, ERN1, ERO1A, ERP44, ERRFI1, ERVW-1, ESCO1, ESRP2, ESYT3, ETFB, ETFDH, ETFRF1, ETV4, ETV7, EXOC1, EXOC2, EXOC6, EXOC8, EXPH5, EYA3, F11R, FA2H, FAAH2, FABP4, FABP9, FAF2, FAIM2, FALEC, RAMAC, FAM114A1, SIRAL1, FAM120B, FAM135A, TIMCC, FAM162A, FAM180A, ZBED8L, INKA1, FAM220A, FAM25A, FAM32A, FAM43A, SACK1C-AS1, SACK1D, FAM86B2, FAM89A, FAM8A1, CIAO2B, TSLIG3A, FBP1, FBXL20, FBXO10, FBH1, FBXO28 (PMID 30851411)
- FBXO32, FBXO38, FBXO42, FBXO45, FBXO46, FBXO6, FCHO1, FCHO2, FCHSD2, FERMT1, FETUB, FHDC1, FHIP1A-DT, FIBIN, FIS1, FKBP3, FKBPL, FLRT3, FMO2, FNIP1, FNTB, FOXC2, FOXE1, FOXN2, FRAT1, FRAT2, FRG1HP, FRMPD1, FRY, FUNDC1, FURIN, FUT3, FYCO1, FZD7, GABARAP, GABPA, GABRE, GALE, GALNT1, GALNT11, GALNT5, GALR2, GAPVD1, GAS7, GAST, GATC, GBA1, GBA2, GBE1, GBP6, GCNT4, GCSHP3, GDA, GDAP2, GDE1, GDPD1, GDPD3, GEMIN5, GEMIN7, GET4, GFOD2, GFPT2, GHITM, GIN1, GINM1, GIT2, GJB4, GJB6, GLA, GLB1L2, GLB1L3, GLCE, GLE1, GLG1, GLRX, GLRX2, GLUD2, GLYR1, GMIP, GNAI3, GNAT2, GNE, GNG11, GNPNAT1, GNRHR, GOLGA5, GOLGA7, GOLIM4, GOLM1, GOPC, GOSR2, GPALPP1, GPAT3, GPATCH1, GPATCH11, GPATCH2, GPATCH8, GPKOW, GPLD1, GPN3, GPR137C, GPR68, GPHRB, GPS2, GRAMD1C, GRHL2, GRIPAP1, GRK5, GRPEL1, GSDMA, GSDMC, GSKIP, GSPT1, GSR, GSTM3, GSTT2, GTF2A1, GTF2A2, GTF2B, GTF2F2, GTF2H2, GTF2I, GTF3C2, GTF3C2-AS1, GTF3C6, GTPBP2, GUF1, GULP1, H2AC17, H2AJ, H2BC5, H3C11, H3C6, H4C8, HACD3, HACL2, HAL, HARBI1, HAX1, HCAR2, HCAR3, HCCS, HCP5, HDDC3, HDHD2, HEATR5A, HEBP2, HEPHL1, HERC3, HEXB (PMID 30851411)
- HIF1AN, HIGD1A, HILPDA, HINT3, HIRIP3, HK2, HLA-DMA, HLA-DRB1, HLA-DRB3, HLA-DRB4, HMG20A, HMOX1, HMOX2, HOMER2, HOOK3, HOXA10-AS, HOXA5, HPGD, HPRT1, HPS4, HPS6, HPSE, HRNR, HS3ST3B1, HSBP1L1, HSD11B1, HSD17B10, HSD17B2, HSD17B8, HSPA13, HSPA14, HSPB3, HSPB8, HYAL4, IARS2, ICAM3, ICMT, ID1, IDE, IDH3A, IER3IP1, IFI30, IFNK, IFT20, IFT70A, IGF2BP3, IGFBP3, IGFL1, IGKV1-5, IGLC1, IL10RB, IL17RA, IL18, IL38, IL1R2, IL20RA, IL20RB, IL23A, IL34, IL36B, IL36G, IL37, ILF2, IMP3, IMPA2, INAFM2, ING4, INO80C, INPP4B, INPP5B, INSIG2, INTS13, INTS2, INTS5, INTS7, IPO13, IPO8, IPO9, IREB2, ISYNA1, ITCH, ITGA2, ITGB4, ITGB5, ITSN2, JAGN1, JAK2, JMY, JPT1, JPT2, JTB, KANK2, KAT14, KATNB1, KATNIP, KCMF1, KCTD11, KCTD4, KDM1A, KDM4B, KDM7A-DT, KGD4, KIAA0232, KIAA0513, KIAA1143, KIAA1217, RELCH, KIAA1958, KIF11, KIF13B, KIF16B, KIF1B, KIFC3, KIN, KLC1, KLHL18, KLK10, KLK12, KLK13, KLK14, KLK5, KLK6, KLK8, KNOP1, KNSTRN, KPLCE, KPRP, KRABD1, KRCC1, KRT17, KRT18, KRT23, KRT24, KRT27, KRT31, KRT33B, KRT34, KRT37, KRT7, KRT78, KRT79, KRT80, KRTAP5-2, KRTAP5-3, KRTAP5-5, KRTAP5-8, KYAT3, LACTB2, LAMC2, LAMTOR3 (PMID 30851411)
- LANCL2, LANCL3, LAPTM4B, LARP4B, LARP7, LCE1A, LCE1B, LCE1C, LCE1E, LCE1F, LCE2A, LCE2B, LCE2C, LCE2D, LCE3A, LCE3C, LCE4A, LCE5A, LCE6A, LCMT1, LCN2, LDLRAP1, LDOC1, LEMD1, LENG1, LEPROTL1, LGALSL, LGMN, LIN7B, LIN7C, LINC00174, LINC00278, TEDAR, LINC00492, LINC00681, LINC00707, LINC01094, LINC01149, LINC01181, LINC01214, LINC01265, LINC01269, LINC01300, LINC01356, LINC01357, LINC01527, LINC01554, LINC01590, LINC01605, LINC01610, LINC01962, LINC02012, LINC02159, LINC02527, LINC02541, LINC02901, LIPH, LIPK, LIPM, LIPN, LLGL1, LLGL2, LMAN1, LMAN2, LMAN2L, LMBR1, LMBRD1, LMBRD2, LMO7, LMTK2, LNCAROD, LNX1, LPAR3, LPCAT2, LPIN2, LRBA, LRCH1, LRIF1, LRP4, LRP8, LRRC20, LRRC37B, LRRC73, LRRC8E, LRSAM1, LSG1, LSM3, LSM5, LSM7, LSP1P4, LY6G6D, LY6K, LYPD5, LYPLA1, LYRM1, MAB21L4, MACO1, MAEA, MAFA-AS1, MAFIP, MAFTRR, MAGI3, MAIP1, MALL, MALT1, MANBA, MANSC1, MAP1LC3A, MAP2, MAP3K20, MAP3K5, MAP3K7, MAP3K9, MAPK13, MAPK14, MAPK7, MARCHF3, MARCHF5, MAST3, MBD4, MBTD1, MCAT, MCC, MCCC1, MCM3AP, MCTP2, MCUR1, ME1, ME3, MEA1, MED1, MED10, MED11, MED18, MED4, MED4-AS1, MELK, METRNL, METTL13, METTL18, METTL23, METTL2A, METTL6, METTL9, MFAP3, MFAP3L, MFAP5, MFN1, MFSD6, MGAT5 (PMID 30851411)
- MGMT, MICAL2, MICU1, MIEN1, MINDY1, MINDY3, MINPP1, MIR103A2, MIR103B2, MIR1237, MIR1238, MIR130A, MIR138-2, MIR141, MIR181A2HG, MIR205, MIR210HG, MIR3124, MIR31HG, MIR3661, MIR3665, MIR3682, MIR422A, MIR4273, MIR4472-1, MIR4638, MIR4720, MIR4756, MIR622, MIR7-3HG, MIRLET7A1, MIS18A, MKNK2, MLF1, MLX, MLYCD, MMAA, MMADHC, MMUT, MNAT1, MOCS3, MORC2, MORN2, MOSPD1, MOSPD2, MPI, MPL, MPLKIP, MPND, MPPE1, MPRIP, MRAS, MRFAP1, MRFAP1L1, MRGBP, MRPL1, MRPL11, MRPL14, MRPL15, MRPL22, MRPL33, MRPL46, MRPL47, MRPL52, MRPL54, MRPL58, MRPS14, MRPS15, MRPS18A, MRPS18C, MRPS21, MRPS28, MRPS31, MRPS33, MRS2, MSMB, MSMP, MST1L, MTFMT, MTG2, MTM1, MTMR1, MTMR12, MTMR6, MTNAP1, MTRES1, MTX1, MUCL1, MYCBPAP, MYDGF, MYNN, MYO1B, MYO1E, MYO6, MZT1, N4BP1, N4BP2, N4BP2L1, NAE1, NAV3, NBDY, NCAPD2, NCBP1, NCCRP1, NCF2, NCOA1, NCOA2, NCS1, NDST2, NDUFA1, NDUFA2, NDUFA6, NDUFA8, NDUFAB1, NDUFAF1, NDUFB10, NDUFB3, NDUFB6, NDUFB7, NDUFC1, NDUFS1, NDUFS5, NEB, NEMF, NETO2, NEU2, NEURL4, NEUROG2, NFE2L3, NFX1, NHP2, NIF3L1, NIPAL1, NIPAL2, NIT2, NKPD1, NLRP10, NLRX1, NMRAL1, NMT2, NMU, NOC3L, NOSIP, NPAT, NPLOC4, NPR2, NQO2, NR1H2, NRBF2, NRDC (PMID 30851411)
- NRIP3, NSF, NSMCE1, NSRP1, NT5C2, NT5C3A, NUCKS1, NUDCD2, NUDT12, NUDT21, NUDT22, NUP155, NUP37, NUP43, NUP88, NWD1, NXPH4, OASL, OCEL1, OCM, OCM2, OFD1, OGDH, OGFOD1, OPHN1, OPN1LW, OPN1MW, OR10A6, OR2A1, OR2A4, ORMDL2, OSBPL1A, OSMR, OSMR-DT, OSTF1, OTUB2, OVCH2, OXSM, P2RX7, P4HA1, PABIR1, PADI1, PAK1IP1, PALMD, PAQR5, PAQR7, PARD6B, PARG, PARS2, PATE3, PBRM1, PCCA, PCDH1, PCF11, PCMTD2, PCOLCE2, PCSK5, PCSK6, PDCD4, PDCD6IP, PDCL3P4, PDHB, PDXP, PDZD11, PDZD2, PDZK1IP1, PEPD, PET100, PEX11B, PEX12, PEX19, PEX39, PEX7, PFDN5, PFKFB3, PFKP, PGF, PGGT1B, PGLYRP2, PGLYRP3, PGLYRP4, PGM1, PGM3, PGRMC1, PHACTR4, PHF10, PHF5A, PHLDB3, PHTF2, PI3, PIAS3, PIEZO1, PIGBOS1, PIGK, PIGN, PIGP, PIGY, PIH1D1, PIK3C2A, PIK3C3, PIK3CD-AS2, PIM1, PINK1, PINLYP, PITPNA, PITPNA-AS1, PJA1, PKP2, PLA2G4D, PLA2G4E, PLAAT1, PLAC1, PLBD1, PLCD3, PLCXD1, PLCXD2-AS1, PLEKHA2, PLEKHA8, PLEKHF2, PLEKHG1, PLEKHJ1, PLIN2, PLK3, PLOD2, PLPP2, PLPP6, PLPPR2, PLRG1, PLSCR3, PLXDC2, PMM1, PMM2, PMPCB, PMVK, PNLDC1, PNLIPRP3, PNPLA1, PNPLA4, PODNL1, POFUT4, POLD3, POLR1E, POLR1H, POLR2C, POLR2E, POLR2G, POLR2I, POLR2J, POLR2K, POLR3A (PMID 30851411)
- POLR3B, POLR3C, POLR3H, POMP, POP4, PPA1, PPARD, PPFIBP1, PPID, PPIE, PPIL3, PPL, PPM1N, PPP1R10, PPP1R3B, PPP1R3C, PPP1R3D, PPP1R3G, PPP1R7, PPP2R5B, PPP2R5C, PPP4R3B, PRAMEF18, PRDX1, PREP, PREPL, PRKCI, PRKRIP1, PRMT2, PRMT5, PRMT9, PROSER1, PRPF6, PRR11, PRR14L, PRRC1, PSAPL1, PSENEN, PSG7, PSMA2, PSMA5, PSMB1, PSMB3, PSMB5, PSMB6, PSMB8, PSMC2, PSMC3, PSMC5, PSMD1, PSMD12, PSMD14, PSMD2, PSME3, PSMG2, PSORS1C2, PTGER3, PTGES, PTGR1, PTHLH, PTK6, PTPMT1, PTPN13, PTPN3, PTPRE, PTPRZ1, PTRH1, PTS, PUS10, PUSL1, PYDC1, PYGL, QSOX1, R3HCC1L, RAB11A, RAB11FIP4, RAB1A, RAB22A, RAB24, RAB30-DT, RAB31, RAB32, RAB3B, RAB4A, RAB9A, RABAC1, RABIF, RABL3, RAD23A, RAET1E, RALGAPA2, RALGPS2, RANBP1, RANBP6, RANBP9, RANGRF, RAP1A, RAPGEF2, RAPGEF4, RARS1, RARS2, RASA1, RASA4CP, RASAL2, RASSF9, RB1CC1, RBBP6, RBBP9, RBM10, RBP7, RCC1L, RCC2, RCHY1, REEP4, REN, RER1, RETREG3, RFC2, RFWD3, RFXANK, RGS10, RGS20, RHBDF2, RHBDL2, RHCG, RIC1, RIF1, RIMOC1, RINT1, RIOX2, RIPOR3, RITA1, RLF, RMND5B, RNASE7, RND2, RNF113A, RNF170, RNF181, RNF185, RNF2, RNF20, RNF208, RNF222, RNF223, RNF225, RNF227, RNF25, RNF7, RNGTT (PMID 30851411)
- RNMT, ROMO1, RP9P, RPA1, RPAP2, RPIA, RPL13, RPL23AP7, RPL23AP87, RPL39L, RPP25L, RPS6KA3, RPS6KB1, RPSA2, RPTN, RRAD, RRBP1, RRP36, DDI2, RSPH3, RUFY2, RUNDC3A, RUSC2, RWDD2A, RWDD2B, S100A12, S100A7, S100A9, SAMD9, SAMTOR, SAP30, SAPCD1, SAR1B, SASH1, SAT2, SAV1, SBF2-AS1, SCAMP2, SCNN1B, SCP2, SCPEP1, SCYL3, SDE2, SDF2, SDHAF3, SDHAF4, SDHD, SDR16C5, SDR42E1, SDR9C7, SEC11C, SEC14L2, SEC22B, SEC24C, SEC61A1, SEC61B, SEC61G, SEC62, SECISBP2L, SEH1L, SEL1L, SELENOF, SEMA3F, SEMA4D, SEMA4G, SEMA7A, SENP2, SEPTIN8, SERAC1, SERINC1, SERINC5, SERPINA12, SERPINA3, SERPINB13, SERPINB8, SERPINI1, SERTAD1, SETD7, SFRP1, SFT2D1, SFT2D2, SGF29, SGO1-AS1, SH2D4A, SH3BGRL2, SH3BP1, MNMIP1, SH3PXD2A-AS1, SHISA4, SHMT1, SIDT2, SIKE1, SIN3B, SIVA1, MTREX, SLAMF7, SLC10A7, SLC13A4, SLC13A5, SLC15A1, SLC24A3, SLC25A15, SLC25A30, SLC25A35, SLC25A4, SLC25A46, SLC26A9, SLC27A4, SLC28A3, SLC30A5, SLC30A6, SLC31A1, SLC35A1, SLC35C1, SLC35E1, SLC35E4, SLC35F5, SLC35F6, SLC36A1, SLC36A4, SLC37A2, SLC38A3, SLC39A11, SLC39A2, SLC39A9, SLC41A1, SLC44A2, SLC44A5, SLC46A2, SLC52A3, SLC5A1, SLC6A10P, SLC6A11, SLC6A14, SLC71A2, SLC7A4, SLC8B1, SLC9A6, SLC9A7, SLC9A9, SLCO4A1, SLITRK6, SLK, SLX9, SMAD5-AS1, SMAP2, SMARCA2, SMC1A, SMDT1, SMIM19 (PMID 30851411)
- SMIM26, TZMP1, SMIM34, SMIM7, SMIM8, SMOX, SMPD1, SMPD3, SMPDL3A, SMS, SMURF2, SNAP23, SNAP29, SNAPIN, SNORA24, SNRNP25, SNRPD1, SNRPD3, SNRPE, SNU13, SNUPN, SNX12, SNX14, SNX2, SNX21, SNX24, SNX29, SNX4, SNX7, SNX9, SOAT1, SORBS1, SORD, SORT1, SOS1, SPAG1, SPAG7, SPAST, SPDL1, SPINK1, SPINK13, SPINK6, SPINK7, SPINK9, SPNS2, SPRR2A, SPRR2B, SPRR2C, SPRR2F, SPRR3, SPRR4, SPRTN, SPRYD7, SPTLC2, SPTLC3, SQOR, SRGAP2, SRI, SRPK1, SRR, SRY, SS18L2, SSBP3, SSNA1, SSR3, STAG1, STAM, STAM2, STAMBP, STAMBPL1, STIM2, STK10, STK17A, STK38, STK4, STPG1, STRIP2, STS, STX10, STX12, STX19, STX7, STXBP5, STXBP6, STYX, STYXL1, SUCLG1, SUFU, SUGT1, SULT2B1, SUPT4H1, SURF1, SUV39H2, SWI5, SWSAP1, SYAP1, SYNM, SYNRG, SYT11, SYTL2, TACO1, TADA1, TADA2A, TAF11, TAF1B, TAF2, TAOK1, TAOK3, TARS2, TASOR, TBC1D12, TBC1D14, TBC1D2, TBC1D20, TBC1D3F, TBCC, TBL1Y, TBX6, TCAIM, TCF19, TCHP, TCN1, TCP11L2, TEAD3, TEC, TEFM, TEKT4P2, TERF2, TESK2, TEX12, TEX2, TEX28, TFCP2, TFCP2L1, TFPT, TGFA, TGFB1, TGM1, TGM3, TGM5, THG1L, THRB, THRIL, TIAM1, TIGD2, TIMM13, TIMM21, TIMM22, TIMM23, TIMM44 (PMID 30851411)
- TIMM8A, TIMM8B, TIMMDC1, TIMP1, TIMP2, TIMP3, TIPIN, TIPRL, TJP1, TJP3, TLCD1, MEAK7, TM2D1, TMC5, TMC7, TMEFF1, TMEM107, TMEM120A, TMEM120B, TMEM125, TMEM126A, TMEM126B, TMEM128, TMEM147, TMEM14B, TMEM14C, TMEM160, TMEM161B-DT, TMEM170B, TMEM185A, TMEM186, TMEM187, TMEM203, TMEM208, TMEM218, TMEM238L, TMEM254, TMEM255A, TMEM38A, TMEM38B, TMEM40, TMEM43, TMEM44-AS1, TMEM45B, RXYLT1, TMEM50A, TMEM60, TMEM80, TMEM86A, TMEM87B, TMEM91, TMF1, TMLHE, TMPRSS11D, TMPRSS11F, TMPRSS13, TMSB10, TMTC1, TMX1, TMX3, TNFRSF10D, TNFRSF12A, TNFSF10, TNK2-AS1, TNKS, TNKS2, TNNC1, TNNC2, TNNI3, TNNT1, TNS4, TOGARAM2, TOM1L2, TOMM22, TOMM5, TOMM6, TOP2B, TOR1A, TOR1B, TPCN1, TPD52L1, TPMT, TPRA1, TPST1, TPT1-AS1, TRAFD1, TRAM2, TRAPPC11, TRAPPC2B, TRAPPC2L, TRAPPC5, TRAPPC6A, TRAPPC6B, TRIM25, TRIM32, TRIM4, TRIM47, TRIM62, TRIM65, TRIOBP, TRIP11, TRIP12, TRIP4, TRMO, TRMT2B, TRMT6, TRMT61B, TRUB1, TRUB2, TSPAN1, TSPAN6, TSR2, TST, TTC13, TTC39B, TTF1, TTI2, TTPAL, TTTY16, TUBB6, TUBD1, TUBG1, TUBG2, TXNDC17, TXNL1, TXNL4A, TYRO3, TYW5, UACA, UBALD1, UBALD2, UBASH3B, UBE2A, UBE2CP5, UBE2D1, UBE2J1, UBE2MP1, UBE2NL, UBE2Q2, UBE2Q2P16, UBE2R2-AS1, UBE3C, UBE4A, UBL3, UBL5, UBL7, UBLCP1, UBN1, UBR1, UCA1 (PMID 30851411)
- UCHL3, UEVLD, UFC1, UFL1, UFSP2, ULK3, UMPS, UNC50, UNC93A, UPK1A, UPK1A-AS1, UPP1, UQCC5, UQCR11, UQCRH, UQCRHL, UQCRQ, URB1-DT, USE1, USF3, USP16, USP17L2, USP17L5, USP2, USP20, USP28, USP32, USP34, USP38, USP5, USP6NL, USP8, VAMP4, VAMP8, VASN, VCF2, VEZF1, VGLL3, VLDLR, VMP1, VPS25, VPS33A, VPS39, VPS45, VPS50, VPS53, VPS54, VRK1, VSIG10L, VTI1A, VTI1B, VTRNA1-3, VTRNA2-1, VWA7, VWF, WAPL, WASHC4, WASHC5, WASL, WBP1L, WBP4, WDFY3, WDHD1, WDR11, WDR24, WDR46, WDR53, WDR7, WDR83, WDR83OS, WFDC12, WFDC21P, WFDC5, WIPI2, WNT5A, WWC1, XDH, XG, XKRX, XPA, XPC, XRCC4, YBEY, YEATS4, YIPF4, YIPF5, YIPF6, YME1L1, YOD1, YPEL2, YPEL5, YTHDC2, ZBTB6, ZBTB7C, TUT7, ZCCHC9, ZCRB1, ZDHHC13, ZDHHC21, ZDHHC9, ZFAND1, ZKSCAN1, ZMYND8, ZNF114, ZNF165, ZNF184, ZNF215, ZNF226, ZNF227, ZNF234, ZNF24, ZNF248, ZNF266, ZNF271P, ZNF277, ZNF283, ZNF287, ZNF322, ZNF35, ZNF394, ZNF41, ZNF425, ZNF426, ZNF429, ZNF439, ZNF490, ZNF518B, ZNF525, ZNF554, ZNF589, ZNF622, ZNF624, ZNF654, ZNF655, ZNF662, ZNF667-AS1, ZNF675, ZNF681, ZNF700, ZNF740, ZNF75A, ZNF770, ZNF778, ZNF788P, ZNF790, ZNF791, ZNF823, ZNF830, ZNF836, ZNF841 (PMID 30851411)
- ZNF846, ZNF85, ZNF880, ZNRF1, ZRANB1, ZRANB2, ZSCAN29, ZSWIM4, ZUP1, ZW10 (PMID 30851411)
- SEMA3A (PMID 37611839)

Lactic Acid results in increased expression of mRNA:
- A2ML1, LMTK1, ABHD14B, ABHD4, ABL2, ACSL4, ACTG1, ACVR1, ACVR1C, ADA, ADAM20, ADAM20P1, ADAMTS1, ADAT2, ADK, ADM, ADRB2, AEN, AGAP4, AGO2, AGPAT2, AGPAT3, AHNAK, AHNAK2, AHR, AIPL1, AKAP13, ALDH2, ALDH3A1, ALDH9A1, ALDOB, ALS2CL, AMDHD1, AMMECR1L, AMZ2P1, ANGPT2, ANGPTL1, ANKRD29, ANKRD50, ANXA1, ANXA2, ANXA5, AOC2, APEX1, APOB, APOBEC3B-AS1, AQP3, AQP7, ARAP1-AS2, ARGFXP2, ARHGAP21, ARHGAP26-AS1, ARHGAP26-IT1, ARHGAP5-AS1, ARID1A, ARL14, ARL17A, ARL4C, ARL4D, ARL6IP5, ARL8A, ASAP1-IT1, ASAP1-IT2, ASS1, ATF1, ATF2, ATF3, ATF4, ATF6B, ATF7, ATP11A-AS1, ATP1B2, ATP2B4, ATP6V1G1, B3GALT2, B3GAT3, B3GNT2, B4GALT3, B4GALT5, BACH1-IT2, BAG1, BAHD1, BAP1, BASP1, BAX, BBOX1-AS1, BCAR3, BCAS2, BCL10, BCL2, BCL6, BCL7A, BCL9L, BEX1, BHLHE40, BICDL1, BIK, BIRC3, BIRC6, BLOC1S2, BNIP1, BRD2, BRI3, BST2, BTF3, BTG3, BYSL, C10orf55, PRMT2IP, C1GALT1, C1orf53, C3orf52, C5orf46, C6orf62, C9orf153, CA1, CA13, CA2, CA3-AS1, CADM1, CAHM, CALHM6, CAP2, CARD17P, CASP4, CATSPER2, CBFA2T2, CBLB, CBX6, CC2D2A, CCDC18-AS1, CCL20, CCN1, CCNG1, CCNG2, CCNL1, CD164, CD274, CD44, CD99P1, CDC42EP3, CDC42-IT1, CDH24, CDHR1, CDIPTOSP, CDKN1B, CDKN2AIP, CDKN2B, CDR1, CEMP1 (PMID 30851411)
- CENPW, CEP152, CERS3-AS1, CERS6, CERS6-AS1, CFB, CHASERR, CHD1, CHORDC1, CIART, CIDEB, CIMAP1B, CITED4, CKB, CLDN12, CLDN16, CLDN20, CLDN24, CLDND2, CLEC4M, CLIP1-AS1, CLU, CNP, COL10A1, COMMD4, COPS8, COPZ2, COX6A1, CPD, CPEB2, CREBRF, CROCCP2, CRTC2, CRYBA1, CRYZ, CSAD, CSNK1A1P1, CSNK1D, CSRP2, CTNNB1, CXCL2, CYP3A7, CYP51A1, CYSTM1, DAPL1, DAZL, DBF4, DDIT3, DDX20, DDX39B, DDX60, DEFB109A, DEPP1, DGCR11, DGUOK-AS1, DHX35, DNAJA4, DNAJB1, DNAJB4, DNAJB5, DNAJC17, DNPH1, DOCK9-AS1, DOK4, DPRXP4, DTL, DUSP1, DUSP10, DUSP4, DUSP7, DYNC1H1, DYNLL2, EBLN2, ECM2, EEF1A1, EFEMP1, EFNA1, EGFR-AS1, EGOT, EIF2AK3, EIF4A1, EIF4A2, ELF4, ELOA, ELOVL5, EMP1, ENO1, ENTPD7, EP300, EP300-AS1, EP400, EPB41L4A-AS1, EPN2-AS1, EPN2-IT1, EPPK1, ERF, ERG28, ERVFRD-1, ERVH-7, ERVV-2, ETNK1, ETS1, EVI2A, EVL, EXOSC6, F2R, F2RL1, FABP5, FAM106C, FAM110C, FAM133B, FAM138F, FAM171B, FAM209B, FAM223B, TENT5B, FAM53B-AS1, SACK1B, SACK1F, FAR2P2, FAS-AS1, FASN, FAT1, FAT2, FAU, FBXO9, FEM1C, FGD6, FGL2, FHL2, FKSG29, FLT1, FLVCR1, FNBP1L, FNBP4, FNIP2, FOS, FOSB, FOXO6, FOXP1-IT1, FREY1, FRMD6-AS1, FST, FUBP1, FXR1, FZD10, G0S2, GAB1, GABPB1-AS1, GADD45A (PMID 30851411)
- GADD45B, GAMT, GAS5, GATM, GBP2, GCSAM, GEM, GGNBP2, GIGYF1, GINS3, GLI3, GLIS1, GLMP, GLUD1P2, GLUL, GMNN, GNA13, GNAT1, GOLGA2P6, GOLGA8A, GPCPD1, GPR18, GPR183, GPR3, GPRIN2, GRIK1, GRINA, GRIP1, GRPEL2, GRPEL2-AS1, GSN-AS1, GSTA3, GSTO1, GUSBP14, GUSBP3, GYPE, H1-10, H2AC15, H2AC18, H2AC7, H2AC8, H2BC12, H2BC21, H2BC26, H2BC6, H2BC7, H2BC8, H2BC9, H2BP1, H3-3A, H3C10, H3C12, H3C3, H4C14, H4C2, H4C4, H4C5, HABP4, HAS3, HBEGF, HBP1, HCFC1-AS1, HCG4, HCN3, HDHD3, HEATR6, HECTD4, HEIH, HERC1, HERC2, HES1, HES2, HIF1A, HIF1A-AS2, HLA-F-AS1, HLF, HMGB2, HMGCS1, HMGN1, HMGN2, HMGN3, HNRNPA0, HNRNPA1, HNRNPDL, HNRNPH1, HNRNPL, HOXC10, HOXC11, HSP90AB3P, HSPA1A, HSPA8, HSPA9, HTR1F, HTR2B, HUWE1, HYAL3, HYMAI, ID2B, ID3, IDI1, IER3, IFI6, IFIT1, IFITM2, IFNGR1, IGF1R, IGF2BP2-AS1, IGFBP2, IGSF3, IGSF6, IL20, IL24, IL33, INIP, INSIG1, IPO5P1, IRF2BP2, IRF6, IRF7, IRS2, IRX4, IRX5, ISG15, ITGB8, ITM2A, ITPR2, ITPRIP, IVNS1ABP, IZUMO1R, JUN, KANK1, KANSL1-AS1, KAT8, KBTBD2, KBTBD8, KCNC4, KCNJ13, KCNJ15, KCNK16, KDM4D, KLF11, KLF6, KLF7, KLHL24, KMT2A, KMT2C, KMT2D, KMT2E-AS1, KPNA4, KRT15 (PMID 30851411)
- KRT73, KRTAP19-1, LAMP3, LCMT1-AS2, LCOR, LEF1, LELP1, LENG8, LENG9, LGALS3, LIMA1, LINC00115, LINC00319, LINC00328, LINC00566, LINC00595, LINC00621, LINC00678, LINC00685, LINC00702, LINC00852, LINC00999, LINC01000, LINC01004, LINC01023, LINC01061, LINC01068, LINC01106, LINC01150, LINC01278, LINC01364, LINC01376, LINC01389, LINC01391, LINC01451, LINC01515, LINC01550, LINC01770, LINC01806, LINC01820, LINC01920, LINC02025, LINC02035, LINC02280, LINC02381, LINC-PINT, LIPG, LNX1-AS1, LNX2, LRATD2, LRRC37A4P, LRRC58, LRRC8A, LRRTM2, LSM11, MACF1, MACROH2A1, MAK, MAL2-AS1, MAN1A1, MAP3K3, MAP3K8, MAPRE1, MARS2, MBIP, MDN1, MED30, MEIS1, MEIS1-AS2, MET, METTL2B, MFGE8, MFSD12, MFSD2A, MGA, MICA, MICB, MICOS10P1, MINK1, MIR101-2, MIR1183, MIR1227, MIR1290, MIR1299, MIR1537, MIR181A2, MIR1972-1, MIR200C, MIR21, MIR2113, MIR219A1, MIR23A, MIR27A, MIR30E, MIR31, MIR3122, MIR3174, MIR3179-2, MIR3191, MIR320C1, MIR320D1, MIR324, MIR3689A, MIR3689B, MIR3689D2, MIR3689E, MIR374B, MIR378D2, MIR3916, MIR3975, MIR421, MIR4256, MIR4267, MIR4295, MIR4305, MIR4427, MIR4440, MIR4442, MIR4454, MIR4481, MIR4525, MIR4534, MIR4668, MIR4677, MIR4732, MIR4742, MIR4748, MIR4804, MIR496, MIR520F, MIR548AL, MIR548AM, MIR548I3, MIR548L, MIR548V, MIR548Y, MIR550A1, MIR550B1, MIR553, MIR554, MIR558, MIR567, MIR570HG, MIR571, MIR597, MIR604, MIR619, MIR642B, MIR644A, MIR656 (PMID 30851411)
